Pathway figure: Cross-regulation of GPCR and Nox signaling pathways can induce cell death by apoptosis
Paper: Systems Pharmacology Links GPCRs with Retinal Degenerative Disorders. Yu Chen, et al. Annu Rev Pharmacol Toxicol. ;56:273-298. PMC4580525, F5

Caption: Cross-regulation of GPCR and Nox signaling pathways can induce cell death by apoptosis. Cross-regulatory mechanisms contributing to cell death have been noted among different GPCR signal transduction pathways and between GPCR signaling and Nox activation. This simplified schematic illustrates an example of such complex interactions. Increased activity of a Gαq-coupled GPCR activates a PLC effector pathway, resulting in production of the second messengers DAG and IP3. DAG then stimulates PKC, whereas IP3 causes mobilization of Ca2+ from the ER lumen into the cytoplasm. This elevation of PLC signaling can also induce Nox activation through a direct action of Ca2+- and PKC-mediated phosphorylation of Rac1 and p47phox. The two major cytosolic subunits of Nox then generate ROS. Ca2+ mobilization induced by IP3 also activates AC, followed by opening of Ca2+ channels in the plasma membrane as well as SOCs. These regulatory mechanisms acting together could cause further elevation of Ca2+ in the cytosol. Whereas Ca2+ channel–mediated Ca2+ influx is facilitated by AC signaling, which could be a direct result of Gs activation and an indirect consequence of Gqsignaling, Gβγ could negatively regulate the action of this channel. Complex interactions of these signaling cascades alter the levels of the second messengers—Ca2+ and ROS—thereby playing an important role in promoting cell death. Abbreviations: AC, adenylyl cyclase; cAMP, cyclic adenosine monophosphate; DAG, diacylglycerol; ER, endoplasmic reticulum; GPCR, G protein–coupled receptor; GTP, guanosine triphosphate; IP3, inositol 1,4,5-trisphosphate; Nox, NADPH oxidase; PKC, protein kinase C; PLC, phospholipase C; ROS, reactive oxygen species; SOC, store-operated calcium channel.
